Mometasone Furoate
organism not stated, Comparative Toxicogenomics Database, MeSH D000068656

Mometasone Furoate binds to protein:
- NR3C1 (PMID 12127907)

Interactions in context:
- Mometasone Furoate inhibits the reaction [ABCB1 results in decreased susceptibility to Daunorubicin] (PMID 18310528)
